Target: tryptophan 2,3-dioxygenase
Class: enzyme
Family: Dioxygenases
Genes: human TDO2; mouse Tdo2; rat Tdo2

Ligands:
LM10 (inhibitor, inhibition; pKi 5.2; human; PMID 22308364, 21726069)
LM10 (inhibitor, inhibition; pIC50 5.7; mouse; PMID 22308364)
LM10 (inhibitor, inhibition; pIC50 6.2; human; PMID 22308364)
navoximod (inhibitor, inhibition; pIC50 6.0; human; PMID 26207924)